Subunit: UBE2E1
Organism: Homo sapiens

Complexes listed under this subunit:
- TRIM21 x8, UBE2E1 x7 [PDB; PDB:6fga]
- UBE2E1 x3, SETDB1 x3 [PDB; PDB:8iya]
- RNF20-RNF40-UbE2E1 complex: RNF40, UBE2E1, RNF20 [CORUM, Compleat, SPIKE; PMID 16307923]